Reaction catalysed:
- citrate = oxaloacetate + acetate
Rhea reactions: citrate = oxaloacetate + acetate (RHEA:10760)
Cofactors recorded on its proteins: Mg(2+) (5)

Swiss-Prot proteins (9 in 5 organisms):
- Escherichia coli (strain K12): citF (P75726), citE (P0A9I1)
- Escherichia coli O6:H1 (strain CFT073 / ATCC 700928 / UPEC): citE (P0A9I2)
- Haemophilus influenzae (strain ATCC 51907 / DSM 11121 / KW20 / Rd): citF (P44459), citE (P44460)
- Klebsiella pneumoniae: citF (P45413), citE (P17725)
- Leuconostoc mesenteroides subsp. cremoris: citF (O53079), citE (O53078)

This is EC 4.1.3.6, citrate (pro-3S)-lyase.
Other names: citrase; citratase; citrate aldolase; citrate lyase; citridesmolase; citritase
Class: Lyases (EC 4.-.-.-) > Carbon-carbon lyases (EC 4.1.-.-) > Oxo-acid-lyases (EC 4.1.3.-)
Comments:
- Can be dissociated into components, two of which are identical with EC 2.8.3.10 and EC 4.1.3.34.
- EC 3.1.2.16 deacetylates and inactivates the enzyme.
